A KEGG ortholog group

Reactions catalysed:
  2-Acylglycerol + H2O <=> Glycerol + Fatty acid (R01352)

Diseases:
  Polyneuropathy, hearing loss, ataxia, retinitis pigmentosa, and cataract (H01115)

Functional classification:
  KEGG Orthology (KO) > Brite Hierarchies > Protein families: metabolism > Peptidases and inhibitors
  KEGG Orthology (KO) > Brite Hierarchies > Protein families: signaling and cellular processes > Exosome
  Enzymes > 3. Hydrolases > 3.1  Acting on ester bonds > 3.1.1  Carboxylic-ester hydrolases > 3.1.1.23  acylglycerol lipase
  Peptidases and inhibitors > Serine peptidases > Family S9: prolyl oligopeptidase family
  Exosome > Exosomal proteins > Exosomal proteins of other cancer cells

Name of this ortholog: abhydrolase domain-containing protein 12
KEGG ortholog K13704
Symbol: ABHD12
EC: 3.1.1.23

Genes in model organisms:
  Homo sapiens (human): ABHD12
  Mus musculus (house mouse): Abhd12
  Drosophila melanogaster (fruit fly): CG15111
  Caenorhabditis elegans (nematode): abhd-12
  Rattus norvegicus (rat): Abhd12
  Danio rerio (zebrafish): abhd12

Cross-references:
  GO: 0047372

References:
  Blankman JL et al. A comprehensive profile of brain enzymes that hydrolyze the endocannabinoid 2-arachidonoylglycerol. Chem Biol 14:1347-56 (2007) doi:10.1016/j.chembiol.2007.11.006
